FASTKD5 (FAST kinase domains 5)
Signalling relations curated in SPIKE. Organism: Homo sapiens.

Interacts with: MLH1 (Y2H) [PMID 16189514]